Mir124a-1hg (MGI:MGI:2442197)
GO-CAM causal activity model. Organism: Mus musculus.

Annotated activities:
- Mir124a-1hg acts causally upstream of or within miRNA-mediated post-transcriptional gene silencing [PMID 23946534]
- Mir124a-1hg acts causally upstream of or within long-term synaptic potentiation [PMID 25858512]
- Mir124a-1hg acts causally upstream of or within negative regulation of gene expression [PMID 23946534]
- Mir124a-1hg has no recorded molecular function [GO_REF:0000015]
- Mir124a-1hg acts causally upstream of or within sensory perception of sound [PMID 23646144]
- Mir124a-1hg acts causally upstream of or within female sex differentiation [PMID 23946534]
Other statements:
- Mir124a-1hg has no recorded location [GO_REF:0000015]